Pathway: Terpenoid backbone biosynthesis - Homo sapiens (human)
KEGG pathway hsa00900
Organism: Homo sapiens (human) (Eukaryotes > Animals > Mammals > Primates)
Class: Metabolism > Metabolism of terpenoids and polyketides

Terpenoids, also known as isoprenoids, are a large class of natural products consisting of isoprene (C5) units. There are two biosynthetic pathways, the mevalonate pathway and the non-mevalonate pathway or the MEP/DOXP pathway, for the terpenoid building blocks: isopentenyl diphosphate (IPP) and dimethylallyl diphosphate (DMAPP). The action of prenyltransferases then generates higher-order building blocks: geranyl diphosphate (GPP), farsenyl diphosphate (FPP), and geranylgeranyl diphosphate (GGPP), which are the precursors of monoterpenoids (C10), sesquiterpenoids (C15), and diterpenoids (C20), respectively. Condensation of these building blocks gives rise to the precursors of sterols (C30) and carotenoids (C40). The MEP/DOXP pathway is absent in higher animals and fungi, but in green plants the MEP/DOXP and mevalonate pathways co-exist in separate cellular compartments. The MEP/DOXP pathway, operating in the plastids, is responsible for the formation of essential oil monoterpenes and linalyl acetate, some sesquiterpenes, diterpenes, and carotenoids and phytol. The mevalonate pathway, operating in the cytosol, gives rise to triterpenes, sterols, and most sesquiterpenes.

## C5 isoprenoid biosynthesis, mevalonate pathway (module M00095, complete in this genome)
1) Acetyl-CoA <=> Acetoacetyl-CoA. 2 Acetyl-CoA <=> CoA + Acetoacetyl-CoA (R00238, EC 2.3.1.9). Catalysed by acetyl-CoA C-acetyltransferase: ACAT1 (38), ACAT2 (39).
2) Acetoacetyl-CoA + Acetyl-CoA => (S)-3-Hydroxy-3-methylglutaryl-CoA. (S)-3-Hydroxy-3-methylglutaryl-CoA + CoA <=> Acetyl-CoA + H2O + Acetoacetyl-CoA (R01978, EC 2.3.3.10). Catalysed by hydroxymethylglutaryl-CoA synthase: HMGCS1 (3157), HMGCS2 (3158).
3) (S)-3-Hydroxy-3-methylglutaryl-CoA => (R)-Mevalonate. (R)-Mevalonate + CoA + 2 NADP+ <=> (S)-3-Hydroxy-3-methylglutaryl-CoA + 2 NADPH + 2 H+ (R02082, EC 1.1.1.34). Catalysed by hydroxymethylglutaryl-CoA reductase (NADPH): HMGCR (3156).
4) (R)-Mevalonate => (R)-5-Phosphomevalonate. ATP + (R)-Mevalonate <=> ADP + (R)-5-Phosphomevalonate (R02245, EC 2.7.1.36). Catalysed by mevalonate kinase: MVK (4598).
5) (R)-5-Phosphomevalonate => (R)-5-Diphosphomevalonate. ATP + (R)-5-Phosphomevalonate <=> ADP + (R)-5-Diphosphomevalonate (R03245, EC 2.7.4.2). Catalysed by phosphomevalonate kinase: PMVK (10654).
6) (R)-5-Diphosphomevalonate => Isopentenyl diphosphate. ATP + (R)-5-Diphosphomevalonate <=> ADP + Orthophosphate + Isopentenyl diphosphate + CO2 (R01121, EC 4.1.1.33). Catalysed by diphosphomevalonate decarboxylase: MVD (4597).
7) Isopentenyl diphosphate <=> Dimethylallyl diphosphate (R01123, EC 5.3.3.2). Catalysed by isopentenyl-diphosphate Delta-isomerase: IDI1 (3422), IDI2 (91734).

## C10-C20 isoprenoid biosynthesis, non-plant eukaryotes (module M00367, complete in this genome)
1) Dimethylallyl diphosphate + Isopentenyl diphosphate => Geranyl diphosphate. Dimethylallyl diphosphate + Isopentenyl diphosphate <=> Diphosphate + Geranyl diphosphate (R01658, EC 2.5.1.1). Catalysed by farnesyl diphosphate synthase: FDPS (2224); geranylgeranyl diphosphate synthase, type III: GGPS1 (9453).
2) Geranyl diphosphate + Isopentenyl diphosphate => trans,trans-Farnesyl diphosphate. Geranyl diphosphate + Isopentenyl diphosphate <=> Diphosphate + trans,trans-Farnesyl diphosphate (R02003, EC 2.5.1.10). Catalysed by farnesyl diphosphate synthase: FDPS; geranylgeranyl diphosphate synthase, type III: GGPS1.
3) trans,trans-Farnesyl diphosphate + Isopentenyl diphosphate => Geranylgeranyl diphosphate. trans,trans-Farnesyl diphosphate + Isopentenyl diphosphate <=> Diphosphate + Geranylgeranyl diphosphate (R02061, EC 2.5.1.29). Catalysed by geranylgeranyl diphosphate synthase, type III: GGPS1.

## Further reactions
* trans,trans-Farnesyl diphosphate => ditrans,polycis-Polyprenyl diphosphate. trans,trans-Farnesyl diphosphate + n Isopentenyl diphosphate <=> ditrans,polycis-Polyprenyl diphosphate + n Diphosphate (R05556, EC 2.5.1.87). Catalysed by ditrans,polycis-polyprenyl diphosphate synthase: DHDDS (79947); dehydrodolichyl diphosphate syntase complex subunit NUS1: NUS1 (116150).
* trans,trans-Farnesyl diphosphate => all-trans-Decaprenyl diphosphate. trans,trans-Farnesyl diphosphate + 7 Isopentenyl diphosphate <=> all-trans-Decaprenyl diphosphate + 7 Diphosphate (R09249, EC 2.5.1.91). Catalysed by decaprenyl-diphosphate synthase subunit 1: PDSS1 (23590); decaprenyl-diphosphate synthase subunit 2: PDSS2 (57107).
* trans,trans-Farnesyl diphosphate => S-Farnesyl protein. trans,trans-Farnesyl diphosphate + Protein-cysteine <=> S-Farnesyl protein + Diphosphate (R09844, EC 2.5.1.58). Catalysed by protein farnesyltransferase subunit beta: CHURC1-FNTB (100529261), FNTB (2342); protein farnesyltransferase/geranylgeranyltransferase type-1 subunit alpha: FNTA (2339).
* S-Farnesyl protein => Protein C-terminal S-farnesyl-L-cysteine. S-Farnesyl protein + H2O <=> Protein C-terminal S-farnesyl-L-cysteine + Peptide (R09845, EC 3.4.24.84). Catalysed by STE24 endopeptidase: ZMPSTE24 (10269); intramembrane prenyl-peptidase: RCE1 (9986).
* Protein C-terminal S-farnesyl-L-cysteine => Protein C-terminal S-farnesyl-L-cysteine methyl ester. S-Adenosyl-L-methionine + Protein C-terminal S-farnesyl-L-cysteine <=> S-Adenosyl-L-homocysteine + Protein C-terminal S-farnesyl-L-cysteine methyl ester (R04496, EC 2.1.1.100). Catalysed by protein-S-isoprenylcysteine O-methyltransferase: ICMT (23463).
* Farnesylcysteine => 2-trans,6-trans-Farnesal. Farnesylcysteine + Oxygen + H2O <=> 2-trans,6-trans-Farnesal + L-Cysteine + Hydrogen peroxide (R09562, EC 1.8.3.5, 1.8.3.6). Catalysed by prenylcysteine oxidase / farnesylcysteine lyase: PCYOX1 (51449).

## Other genes on the map
* PCYOX1L (78991): prenylcysteine oxidase 1 like

## Compounds on the reference map, across all species
Pyruvate; Acetyl-CoA; D-Glyceraldehyde 3-phosphate; Isopentenyl diphosphate; Dimethylallyl diphosphate; Acetoacetyl-CoA; Geranyl diphosphate; Geranylgeranyl diphosphate; (S)-3-Hydroxy-3-methylglutaryl-CoA; (R)-Mevalonate; trans,trans-Farnesyl diphosphate; (R)-5-Phosphomevalonate; (2E,6E)-Farnesol; (R)-5-Diphosphomevalonate; all-trans-Hexaprenyl diphosphate; cis-1,4-Polyisoprene; 2-trans,6-trans-Farnesal; all-trans-Nonaprenyl diphosphate; all-trans-Octaprenyl diphosphate; all-trans-Heptaprenyl diphosphate; all-trans-Pentaprenyl diphosphate; Protein C-terminal S-farnesyl-L-cysteine; di-trans,poly-cis-Undecaprenyl diphosphate; Protein C-terminal S-farnesyl-L-cysteine methyl ester; Phytyl diphosphate; ditrans,polycis-Polyprenyl diphosphate; Polyprenol; 2-C-Methyl-D-erythritol 4-phosphate; 4-(Cytidine 5'-diphospho)-2-C-methyl-D-erythritol; 2-Phospho-4-(cytidine 5'-diphospho)-2-C-methyl-D-erythritol; 1-Deoxy-D-xylulose 5-phosphate; 2-C-Methyl-D-erythritol 2,4-cyclodiphosphate; 1-Hydroxy-2-methyl-2-butenyl 4-diphosphate; Isoprene; 2-cis,6-trans-Farnesyl diphosphate; all-trans-Decaprenyl diphosphate; trans,octacis-Decaprenyl diphosphate; Farnesylcysteine; 2-cis,6-cis-Farnesyl diphosphate; tritrans,heptacis-Undecaprenyl diphosphate; trans,polycis-Polyprenyl diphosphate; S-Farnesyl protein; trans,trans-Farnesyl phosphate; Isopentenyl phosphate; (R)-Mevalonate 3-phosphate; (R)-Mevalonate 3,5-bisphosphate; trans-Anhydromevalonate 5-phosphate

## Modules complete in this genome
* C10-C20 isoprenoid biosynthesis, non-plant eukaryotes (M00367)
* C5 isoprenoid biosynthesis, mevalonate pathway (M00095)

## Network elements
* N-Glycan precursor biosynthesis, farnesy-PP to P-Dol (N00675): F-PP -- (DHDDS+NUS1) >> DHRSX >> SRD5A3 >> DOLK -> P-Dol
* Mevalonate pathway (N01635): Acetyl-CoA -- ACAT >> HMGCS >> HMGCR >> MVK >> PMVK >> MVD >> IDI >> (FDPS,GGPS1) -> Farnesyl-PP

## Drugs
* Lovastatin (USP/INN); Simvastatin (JP18/USP/INN); Atorvastatin calcium anhydorous; Cerivastatin sodium (JAN/USAN); Fluvastatin sodium (JAN/USP); Pravastatin sodium (JP18/USP); Alendronate sodium (USP); Pamidronate disodium (USP); Risedronate sodium (USP); Pitavastatin calcium (JAN); Rosuvastatin calcium (JP18/USP); Zoledronic acid (USAN); Atorvastatin calcium (USP); Sodium risedronate hydrate (JP18); Crilvastatin (USAN/INN); Dalvastatin (USAN/INN); Tipifarnib (USAN/INN); Tenivastatin calcium (USAN); Ibandronate sodium (USAN); Lonafarnib (JAN/USAN/INN); Zoledronate disodium (USAN); Zoledronate trisodium (USAN); Alendronic acid (INN); Incadronate disodium hydrate (JAN); Pamidronic acid (INN); Atorvastatin (INN); Cerivastatin (INN); Fluvastatin (INN); Ibandronic acid (INN); Incadronic acid (INN); Pravastatin (INN); Risedronic acid (INN); Rosuvastatin (INN); Zoledronic acid (INN); Minodronic acid hydrate (JAN); Zoledronic acid hemipentahydrate (JAN); Pitavastatin calcium hydrate (JP18); Pitavastatin magnesium; Atorvastatin calcium propylene glycol solvate; Risedronate sodium monohydrate

## Related pathways
* Glycolysis / Gluconeogenesis; Steroid biosynthesis; Ubiquinone and other terpenoid-quinone biosynthesis; Cysteine and methionine metabolism; N-Glycan biosynthesis

## References
* Lange BM and Ghassemian M. Genome organization in Arabidopsis thaliana: a survey for genes involved in isoprenoid and chlorophyll metabolism. Plant Mol Biol 51:925-48 (2003) doi:10.1023/A:1023005504702
* Saiki R et al. Characterization of solanesyl and decaprenyl diphosphate synthases in mice and humans. FEBS J 272:5606-22 (2005) doi:10.1111/j.1742-4658.2005.04956.x
* Sato M et al. The yeast RER2 gene, identified by endoplasmic reticulum protein localization mutations, encodes cis-prenyltransferase, a key enzyme in dolichol synthesis. Mol Cell Biol 19:471-83 (1999) PMID:9858571
* Vannice JC et al. Identification in Haloferax volcanii of phosphomevalonate decarboxylase and isopentenyl phosphate kinase as catalysts of the terminal enzyme reactions in an  archaeal alternate mevalonate pathway. J Bacteriol 196:1055-63 (2014) doi:10.1128/JB.01230-13
